MNXR97176: Transport of dATP into mitochondria

Reaction: dATP (MNXM286) [side 1] = dATP (MNXM286) [side 2]
Mass and charge balanced. Transport between compartments.
Compounds:
- dATP (MNXM286; chebi:61404), C10H12N5O12P3, charge -4, SMILES NC1=NC=NC2=C1N=CN2[C@H]1C[C@H](O)[C@@H](COP(=O)([O-])OP(=O)([O-])OP(=O)([O-])[O-])O1

The same reaction in each source database:
- BiGG DATPtm_cho (Transport of dATP into mitochondria): DATP C10H12N5O12P3 [mitochondrion] = DATP C10H12N5O12P3 [cytosol]
- BiGG DATPtn (DATP diffusion in nucleus): DATP C10H12N5O12P3 [nucleus] = DATP C10H12N5O12P3 [cytosol]
- BiGG DM_datp_m (DATP demand): DATP C10H12N5O12P3 [model boundary] = DATP C10H12N5O12P3 [mitochondrion]
- BiGG DM_datp_n (Demand for dATP, Nuclear): DATP C10H12N5O12P3 [model boundary] = DATP C10H12N5O12P3 [nucleus]
- SABIO-RK 15207: dATP [inside] <=> dATP [outside]
- ModelSEED rxn12647 (TRANS-RXNAVI-26378.ce.brachyexp.DATP_DATP; Dinucleoside transport (dATP)): dATP [outside] = dATP [inside]
- VMH DATPt: dATP [extracellular] => dATP [cytosol]
- VMH DATPtm: dATP [cytosol] => dATP [mitochondrion]
- VMH DATPtn: dATP [cytosol] => dATP [nucleus]
